MNXR165859: bacterial luciferase

Reaction: FMNH2 + a long-chain fatty aldehyde + O2 = FMN + hnu + a long-chain fatty acid + H2O
Not balanced or not checked.
Compounds:
- FMNH2 (MNXM1107623; chebi:57618), C17H21N4O9P, charge -2, SMILES CC1=C(C)C=C2C(=C1)NC1=C(NC(=O)NC1=O)N2C[C@H](O)[C@H](O)[C@H](O)COP(=O)([O-])[O-]
- a long-chain fatty aldehyde (MNXM726974; chebi:17176), CHO*, charge 0, SMILES [*]C=O
- O2 (MNXM735438; chebi:15379), O2, charge 0, SMILES O=O
- FMN (MNXM1364148; chebi:58210), C17H18N4O9P, charge -3, SMILES CC1=C(C)C=C2C(=C1)N=C1C(=O)[N-]C(=O)N=C1N2C[C@H](O)[C@H](O)[C@H](O)COP(=O)([O-])[O-]
- hnu (MNXM517; chebi:30212)
- a long-chain fatty acid (MNXM726856; chebi:57560), CO2*, charge -1, SMILES [*]C(=O)[O-]
- H2O (WATER; mnx:WATER), H2O, charge 0, SMILES [H]O[H]
EC numbers: 1.14.14.3 (bacterial luciferase)

The same reaction in each source database:
- Rhea 17181: a long-chain fatty aldehyde + FMNH2 + O2 = a long-chain fatty acid + hnu + FMN + H2O + 2 H(+)
